(E,E)-piperoyl-CoA + 2-methylpropan-1-amine = (E,E)-piperlonguminine + CoA + H(+)
Rhea reaction RHEA:73667

Left side:
- (E,E)-piperoyl-CoA [(E,E)-piperonyl-CoA(4−)]: CHEBI:57325; formula C33H40N7O19P3S, charge -4; SMILES CC(C)(COP(=O)([O-])OP(=O)([O-])OC[C@H]1O[C@@H](n2cnc3c(N)ncnc32)[C@H](O)[C@@H]1OP(=O)([O-])[O-])[C@@H](O)C(=O)NCCC(=O)NCCSC(=O)/C=C/C=C/c1ccc2c(c1)OCO2
- 2-methylpropan-1-amine [2-methylpropanaminium]: CHEBI:57601; formula C4H12N, charge 1; SMILES CC(C)C[NH3+]
Right side:
- (E,E)-piperlonguminine: CHEBI:173942; formula C16H19NO3, charge 0; SMILES CC(C)CNC(=O)/C=C/C=C/c1ccc2c(c1)OCO2
- CoA [coenzyme A(4−)]: CHEBI:57287; formula C21H32N7O16P3S, charge -4; SMILES CC(C)(COP(=O)([O-])OP(=O)([O-])OC[C@H]1O[C@@H](n2cnc3c(N)ncnc32)[C@H](O)[C@@H]1OP(=O)([O-])[O-])[C@@H](O)C(=O)NCCC(=O)NCCS
- H(+) [hydron]: CHEBI:15378; formula H, charge 1; SMILES [H+]
Reaction SMILES (left to right): CC(C)(COP(=O)([O-])OP(=O)([O-])OC[C@H]1O[C@@H](N2C=NC3=C2N=CN=C3N)[C@H](O)[C@@H]1OP(=O)([O-])[O-])[C@@H](O)C(=O)NCCC(=O)NCCSC(=O)/C=C/C=C/C1=C/C=C2/OCO\C2=C/1.CC(C)C[NH3+]>>CC(C)CNC(=O)/C=C/C=C/C1=CC2=C(C=C1)OCO2.CC(C)(COP(=O)([O-])OP(=O)([O-])OC[C@H]1O[C@@H](N2C=NC3=C2N=CN=C3N)[C@H](O)[C@@H]1OP(=O)([O-])[O-])[C@@H](O)C(=O)NCCC(=O)NCCS.[H+]
Status: approved, chemically balanced.

Enzymes curated in Swiss-Prot (1 proteins, 1 organisms):
- Piper nigrum (Black pepper): PS, Piperine synthase (P0DO56; physiological direction left-to-right; experimental; PMID:33833371)

Literature: PMID:33833371
